Pathway: ubiquinone biosynthesis
Organism: Yarrowia lipolytica (strain CLIB 122 / E 150) (Yeast) (Candida lipolytica)

Class: Cofactor biosynthesis

Member: Probable hexaprenyl pyrophosphate synthase, mitochondrial, gene COQ1 (YALI0C18755g), UniProt Q6CBH3, EC 2.5.1.-
  Cofactors: Mg(2+)
  Location: Mitochondrion
  Function: Assembly of polyisoprenoid side chains. The polyprenyl synthase of coenzyme Q biosynthesis catalyzes the formation from isopentenyl diphosphate of all trans-polyprenyl pyrophosphates generally ranging in length of between 6 and 10 isoprene units depending on the species (By similarity).
Member: Ubiquinone biosynthesis protein COQ4, mitochondrial, gene COQ4 (YALI0F27247g), UniProt Q6C074, EC 4.1.1.130
  a 4-hydroxy-3-methoxy-5-(all-trans-polyprenyl)benzoate + H(+) = a 2-methoxy-6-(all-trans-polyprenyl)phenol + CO2 [RHEA:81179]
  Cofactors: Zn(2+)
  Location: Mitochondrion inner membrane; Peripheral membrane protein; Matrix side
  Function: Lyase that catalyzes the C1-decarboxylation of 4-hydroxy-3-methoxy-5-(all-trans-polyprenyl)benzoic acid into 2-methoxy-6-(all-trans-polyprenyl)phenol during ubiquinone biosynthesis.
  Evidence for the pathway: by sequence model
